bisphenol A
Labeo catla, Comparative Toxicogenomics Database, MeSH C006780

Bisphenol A results in increased expression of mRNA:
- CYP19A1B, GNRH2, KISS1, KISS1RA, KISS2 (PMID 29971526)
- CYP19A1A, STAR (PMID 28990476)
